L-tryptophan biosynthesis in Francisella tularensis subsp. mediasiatica (strain FSC147)

Class: Amino-acid biosynthesis

Sub-pathway: L-tryptophan from chorismate
Step 2 of 5: Anthranilate phosphoribosyltransferase, gene trpD (FTM_1750), UniProt B2SEF6, EC 2.4.2.18
  N-(5-phospho-beta-D-ribosyl)anthranilate + diphosphate = 5-phospho-alpha-D-ribose 1-diphosphate + anthranilate [RHEA:11768]
  Cofactors: Mg(2+)
  Evidence for the pathway: by sequence model
Step 5 of 5: Tryptophan synthase alpha chain, gene trpA (FTM_0058), UniProt B2SEK8, EC 4.2.1.20
  (1S,2R)-1-C-(indol-3-yl)glycerol 3-phosphate + L-serine = D-glyceraldehyde 3-phosphate + L-tryptophan + H2O [RHEA:10532]
  Function: The alpha subunit is responsible for the aldol cleavage of indoleglycerol phosphate to indole and glyceraldehyde 3-phosphate.
  Evidence for the pathway: by sequence model
Step 5 of 5: Tryptophan synthase beta chain, gene trpB (FTM_0057), UniProt B2SEK7, EC 4.2.1.20
  (1S,2R)-1-C-(indol-3-yl)glycerol 3-phosphate + L-serine = D-glyceraldehyde 3-phosphate + L-tryptophan + H2O [RHEA:10532]
  Cofactors: pyridoxal 5'-phosphate
  Evidence for the pathway: by sequence model
